Caption: Glutamate is involved in early synapse formation and synapse stabilization. A: Synapse formation: after contact of filopodium and growth cone, cell adhesion molecules provide a bond between pre- and postsynaptic membranes. Prefabricated release packages accumulate and release glutamate, which stimulates the formation of the postsynaptic density (PSD). Synapse stabilization: pre- and postsynaptic activities need to be synchronized, i.e., the postsynaptic membrane needs to depolarize in response to presynaptic glutamate release. Initially, a coincidence of presynaptic glutamate release and postsynaptic depolarization is needed to promote an incorporation of AMPA/kainate receptors into the postsynaptic membrane, which will stabilize the synapse. A more active glutamate system has a higher likelihood of coincidental glutamate release and postsynaptic depolarization. B, C, D: Details of synapse stabilization. B: In the immature synapse, the postsynaptic site initially has only NMDA receptors. NMDA receptors are blocked by Mg + , which is removed by the activation of the receptor with glutamate and simultaneous depolarization of the cell membrane. In the mature synapse, activation of AMPA/kainate receptors depolarizes the neuron in response to glutamate release and provides the depolarization needed to remove the Mg + from NMDA receptors. This allows ion flux through the NMDA receptor. The developing synapse has no AMPA/kainate receptors, and an initial postsynaptic depolarization during presynaptic glutamate release is either coincidental or can be carried over from mature, neighboring synapses. C: A coincidence of presynaptic glutamate release and postsynaptic depolarization removes the Mg2 + block and opens NMDA receptors. D: The initial activation of NMDA receptors prompts the incorporation of AMPA/kainate receptors into the postsynaptic membrane. Subsequent glutamate release will trigger depolarization via AMPA/kainate receptors, which assist the opening of NMDA receptors. Activation of postsynaptic CaM kinase II by the NMDA signal transduction pathway is responsible for the incorporation of AMPA receptors ().
Paper: Molecular aspects of glutamate dysregulation: implications for schizophrenia and its treatment. Christine Konradi, et al. Pharmacol Ther. ;97(2):153-179. PMC4203361, F3
Pathway figure: Glutamate is involved in early synapse formation and synapse stabilization
